Caption: Synthesis Pathway of FILs: (A) FILs Bearing a Cycloalkoxymethyl Substituent ((1R,2S,5R)-(−)-Menthol-Derived); (B) FILs Bearing a Linear Alkoxymethyl Substituent (1-Decanol-derived)
Paper: Designing Safer
Functionalized Ionic Liquids: Monoterpene-Derived
Compounds for Greener Agrochemical Development. Przemysław Pietrusiak, et al. J Agric Food Chem. 2026 Feb 02;74(8). PMC12964537, F3
Pathway figure: Synthesis Pathway of FILs: (A) FILs Bearing a Cycloalkoxymethyl Substituent ((1R,2S,5R)-(−)-Menthol-Derived); (B) FILs Bearing a Linear Alkoxymethyl Substituent (1-Decanol-derived)
